Transcriptome Profiling of Citrus Fruit Response to Huanglongbing Disease
Transcriptome Profiling of Citrus Fruit Response to Huanglongbing Disease. Federico Martinelli, et al. PLoS One. 2012;7(5):e38039. PMC3364978, F5

Log fold ratios are indicated by a gradient from red (up-regulated) to green (down-regulated). Comparison was made between symptomatic and apparently healthy fruits from the infected orchard. A) Jasmonate biosynthesis, B) Terpenoid and carotenoid biosynthesis, C) Salicylic acid pathway.

Candidate Homo sapiens genes, from OCR of the figure and alias matching: FDPS, GGPS1, PAM, LRIT1, SHCBP1
